MNXR96243: Beta-glucoside kinase

Reaction: D-glucose + D-glucose 6-phosphate + H(+) + ADP = ATP + D-cellobiose + H2O
Mass and charge balanced.
Compounds:
- D-glucose (MNXM1364061; chebi:4167), C6H12O6, charge 0, SMILES OC[C@H]1OC(O)[C@H](O)[C@@H](O)[C@@H]1O
- D-glucose 6-phosphate (MNXM1364111; chebi:61548), C6H11O9P, charge -2, SMILES O=P([O-])([O-])OC[C@H]1OC(O)[C@H](O)[C@@H](O)[C@@H]1O
- H(+) (MNXM1; mnx:PROTON), H, charge 1, SMILES [H+]
- ADP (MNXM40333; chebi:456216), C10H12N5O10P2, charge -3, SMILES NC1=NC=NC2=C1N=CN2[C@@H]1O[C@H](COP(=O)([O-])OP(=O)([O-])[O-])[C@@H](O)[C@H]1O
- ATP (MNXM3; chebi:30616), C10H12N5O13P3, charge -4, SMILES NC1=NC=NC2=C1N=CN2[C@@H]1O[C@H](COP(=O)([O-])OP(=O)([O-])OP(=O)([O-])[O-])[C@@H](O)[C@H]1O
- D-cellobiose (MNXM726888; chebi:17057), C12H22O11, charge 0, SMILES OC[C@H]1O[C@@H](O[C@H]2[C@H](O)[C@@H](O)C(O)O[C@@H]2CO)[C@H](O)[C@@H](O)[C@@H]1O
- H2O (WATER; mnx:WATER), H2O, charge 0, SMILES [H]O[H]

The same reaction in each source database:
- BiGG BGLK (Beta-glucoside kinase): ADP C10H12N5O10P2 + D-Glucose 6-phosphate + D-Glucose + H+ = ATP C10H12N5O13P3 + H2O H2O + Cellobiose
